Shoot apex, shoot apex
Solanum lycopersicum, GreenCells

Tissue: shoot apex

Published markers (1):
- wus (protein WUSCHEL): wus
